Pentagastrin
Rattus norvegicus, Comparative Toxicogenomics Database, MeSH D010418

Pentagastrin results in increased activity of protein:
- Hdc (PMID 67049)
- Odc1 (PMID 11833100)

Pentagastrin results in increased expression of mRNA:
- Odc1 (PMID 11833100)

Interactions in context:
- Pentagastrin inhibits the reaction [Lipopolysaccharides results in increased expression of ATP4A mRNA] (PMID 15024311)
- Pentagastrin inhibits the reaction [Lipopolysaccharides results in increased expression of ATP4B mRNA] (PMID 15024311)
- [SC 560 binds to and results in decreased activity of PTGS1 protein] promotes the reaction [Pentagastrin results in increased secretion of Acids] (PMID 16299412)

Effects on cell and tissue processes:
- Pentagastrin affects cell cycle, in Colon (PMID 3353523)
- Pentagastrin results in increased cell population proliferation, in Duodenum, Epithelial Cells (PMID 992276)
- Pentagastrin results in increased cell population proliferation, in Colon, Epithelial Cells (PMID 992276)
- Pentagastrin results in increased cell population proliferation, in Colon (PMID 3353523)
- Pentagastrin results in increased cell population proliferation, in Intestines, Cell Line (PMID 11833100)
- Colchicine inhibits the reaction [Pentagastrin results in increased histamine secretion mediated by immunoglobulin], in Gastric Mucosa (PMID 67049)
- Pentagastrin results in increased histamine secretion mediated by immunoglobulin, in Gastric Mucosa (PMID 67049)
- Lipopolysaccharides inhibits the reaction [Pentagastrin results in increased positive regulation of gastrin-induced gastric acid secretion], in Stomach (PMID 15024311)
- Pentagastrin results in increased positive regulation of gastrin-induced gastric acid secretion, in Stomach (PMID 15024311)
